acetone degradation I (to methylglyoxal) (MetaCyc pathway; reactions matched in BKMS-react)

1. propan-2-ol + NADP+ = acetone + NADPH + H+
   enzyme: alcohol dehydrogenase (EC 1.1.1.1) [Homo sapiens ADH1A, ADH1B, ADH1C, ADH6, ADH7, ADH5; Mus musculus Adh1, Adh7, Adh5; Saccharomyces cerevisiae S288C ADH1, ADH2, ADH3, ADH4, ADH5, SFA1; Escherichia coli K-12 yiaY, adhE, adhP, eutG, frmA; Arabidopsis thaliana ADH1, At1g22430, At1g22440, At1g32780, At1g64710, At4g22110, At5g24760, At5g42250, ADH2]; glycerol 2-dehydrogenase (NADP+) (EC 1.1.1.156) [Saccharomyces cerevisiae S288C GCY1]; carbonyl reductase (NADPH) (EC 1.1.1.184) [Homo sapiens CBR1, CBR3, DHRS4; Mus musculus Cbr1, Cbr2, Cbr3, Dhrs4]; alcohol dehydrogenase (NADP+) (EC 1.1.1.2) [Homo sapiens AKR1A1, AKR7A3; Mus musculus Akr1a1; Saccharomyces cerevisiae S288C ADH6, ADH7, YPR1; Escherichia coli K-12 ahr, dkgA, dkgB, gpr, yahK, yeaE, yqhD]; (R,R)-butanediol dehydrogenase (EC 1.1.1.4) [Homo sapiens SORD; Saccharomyces cerevisiae S288C BDH1; Bacillus subtilis subsp. subtilis str. 168 bdhA]; alcohol dehydrogenase [NAD(P)+] (EC 1.1.1.71) [Homo sapiens CBR1; Mus musculus Cbr1]; isopropanol dehydrogenase (NADP+) (EC 1.1.1.80); (R)-specific secondary alcohol dehydrogenase (NADH) (EC 1.1.1.B4)
   note: natural substrates
   ids: KEGG R01550; MetaCyc ISOPROPANOL-DEHYDROGENASE-NADP+-RXN; SABIO-RK 1709; BRENDA BR29340
2. acetoacetate = acetone + CO2
   enzyme: acetoacetate decarboxylase (EC 4.1.1.4); 2-oxopropyl-CoM reductase (carboxylating) (EC 1.8.1.5)
   note: natural substrates
   ids: KEGG R01366; MetaCyc ACETOACETATE-DECARBOXYLASE-RXN; SABIO-RK 1568; BRENDA BR299
3. hydroxyacetone + dioxygen + reduced [NADPH-hemoprotein reductase] = 1,1-dihydroxypropan-2-one + H2O + oxidized [NADPH-hemoprotein reductase]
   enzyme: no enzyme assigned
   note: natural substrates, generic, protein
   ids: MetaCyc RXN-17625
4. acetone + reduced [NADPH-hemoprotein reductase] + dioxygen = hydroxyacetone + oxidized [NADPH-hemoprotein reductase] + H2O
   enzyme: unspecific monooxygenase (EC 1.14.14.1) [Homo sapiens CYP1A1, CYP1A2, CYP1B1, CYP26C1, CYP2A7, CYP2A13, CYP2C8, CYP2C9, CYP2C18, CYP2C19, CYP2D7, CYP2E1; Mus musculus Cyp1a1, Cyp1a2, Cyp1b1, Cyp2c37, Cyp2c38, Cyp2c39, Cyp2c54, Cyp2c55, Cyp26c1, Cyp2a4, Cyp2a5, Cyp2a12; Arabidopsis thaliana CYP86A2, CYP86A4, CYP86A7, CYP86A8; Bacillus subtilis subsp. subtilis str. 168 cypB, cypD]
   note: natural substrates, generic, protein
   ids: MetaCyc RXN-8630
5. 1,1-dihydroxypropan-2-one = methylglyoxal + H2O
   enzyme: no enzyme assigned
   note: natural substrates
   ids: MetaCyc RXN-17626
Gene names in square brackets are Swiss-Prot proteins with that EC number.